# The Synthetic Linear Ionophoric Peptide (LIP) Family (TC 2.B.31)

Transporter Classification Database family. Class 2: Electrochemical Potential-driven Transporters; subclass 2.B: Nonribosomally synthesized porters.

Two linear synthetic peptides, N-tBoc-Pro-Gly-Ala-NHCH3 and N-tBoc-Pro-D-Ala-Ala-NHCH3, complex Ca2+ and form 2:1 (peptide:calcium) complexes. They also bind Pr3+ (praseodymium, a soft, silvery, malleable and ductile metal). Like most rare earth elements, praseodymium most readily forms the +3 oxidation state, which is the only stable state in aqueous solution. These peptides mediate transport of Pr3+ across dimyristoylphosphatidylcholine unilamellar vesicles via a 2:1 ion-sandwich complex (Shastri et al. 1986).